Organism: Homo sapiens
Source: CollecTRI2
Regulator class: transcription cofactor
Content: signed links from curated resources and from text mining of abstracts (ExTRI2); counts in brackets are statements of an increase or a decrease

Activated targets (3):
- KLK3 (kallikrein related peptidase 3): ExTRI2; PMID 16951154
- AR (androgen receptor): ExTRI2; PMID 21986944
- CSF2 (colony stimulating factor 2): ExTRI2 (2 up, 0 down); PMID 28942945

Repressed targets (3):
- AURKA (aurora kinase A): ExTRI2; PMID 21986944
- PCNA (proliferating cell nuclear antigen): ExTRI2; PMID 11605062
- PLK1 (polo like kinase 1): ExTRI2; PMID 21986944

Targets with no sign in the literature, given a positive sign by the database's default rules (3):
- MYC (MYC proto-oncogene, bHLH transcription factor): ExTRI2; PMID 11314009
- MTOR (mechanistic target of rapamycin kinase): ExTRI2; PMID 36042901
- APC (APC regulator of Wnt signaling pathway): ExTRI2; PMID 21986944

Regulator: MAK (male germ cell associated kinase)
